Compound: 5(S)-HPETE
KEGG compound C05356
Also called: 5(S)-Hydroperoxy-6-trans-8,11,14-cis-eicosatetraenoic acid; (6E,8Z,11Z,14Z)-(5S)-5-Hydroperoxyeicosa-6,8,11,14-tetraenoate; (6E,8Z,11Z,14Z)-(5S)-5-Hydroperoxyeicosa-6,8,11,14-tetraenoic acid; (5S,6E,8Z,11Z,14Z)-5-Hydroperoxyicosa-6,8,11,14-tetraenoate

Properties
Formula: C20H32O4
Exact mass: 336.2301
Mol weight: 336.46

Reactions
Arachidonate + Oxygen <=> 5(S)-HPETE (R01595, EC 1.13.11.34)
5(S)-HPETE <=> Leukotriene A4 + H2O (R03058, EC 1.13.11.34)
2 Glutathione + 5(S)-HPETE <=> Glutathione disulfide + 5(S)-HETE + H2O (R07034, EC 1.11.1.12)

Pathways
Arachidonic acid metabolism (map00590)
Metabolic pathways (map01100)
Serotonergic synapse (map04726)
Ovarian steroidogenesis (map04913)
Eicosanoids (map07034)

Classification
Compounds with biological roles > Lipids > Eicosanoids > Leukotrienes
Lipids > FA  Fatty acyls > FA01 Fatty Acids and Conjugates > FA0104 Hydroperoxy fatty acids
Lipids > FA  Fatty acyls > FA03 Eicosanoids > FA0306 Hydroxy/hydroperoxyeicosatetraenoic acids

Cross-references
PubChem: 7733
ChEBI: 15632
LIPIDMAPS: LMFA03060012
J-GLOBAL: J360.970G
